Organism: Homo sapiens

Regulation collected from pathway and interaction resources:
PAK1 (Serine/threonine-protein kinase PAK 1) activates [this gene product] [InnateDB, PhosphoSite, REACH, RLIMS-P, SIGNOR, Sparser, Wang, iPTMnet; PMID 17491012, 24066765]
EGFR (Epidermal growth factor receptor) acts on [this gene product] [CancerCellMap, HPRD, PhosphoPoint; PMID 1651322]
PRKCI (Protein kinase C iota type) acts on [this gene product] [PhosphoSite; PMID 26977885]
NFKB1 complex induces transcription of [this gene product] [ExTRI, TFactS, TRRUST; PMID 11036073, 12746898, 18475289]
NFKB1+NFKB2 complex induces transcription of [this gene product] [ExTRI, TFactS, TRRUST; PMID 11036073, 12746898, 18475289]
NFKB1+REL complex induces transcription of [this gene product] [ExTRI, TFactS, TRRUST; PMID 11036073, 12746898, 18475289]
NFKB1+RELA complex induces transcription of [this gene product] [ExTRI, TFactS, TRRUST; PMID 11036073, 12746898, 18475289]
NFKB1+RELB complex induces transcription of [this gene product] [ExTRI, TFactS, TRRUST; PMID 11036073, 12746898, 18475289]
NFKB2 complex induces transcription of [this gene product] [ExTRI, TFactS, TRRUST; PMID 11036073, 12746898, 18475289]
NFKB2+REL complex induces transcription of [this gene product] [ExTRI, TFactS, TRRUST; PMID 11036073, 12746898, 18475289]
NFKB2+RELA complex induces transcription of [this gene product] [ExTRI, TFactS, TRRUST; PMID 11036073, 12746898, 18475289]
NFKB2+RELB complex induces transcription of [this gene product] [ExTRI, TFactS, TRRUST; PMID 11036073, 12746898, 18475289]
REL complex induces transcription of [this gene product] [ExTRI, TFactS, TRRUST; PMID 11036073, 12746898, 18475289]
RELA complex induces transcription of [this gene product] [ExTRI, TFactS, TRRUST; PMID 11036073, 12746898, 18475289]
RELA+RELB complex induces transcription of [this gene product] [ExTRI, TFactS, TRRUST; PMID 11036073, 12746898, 18475289]
RELB complex induces transcription of [this gene product] [ExTRI, TFactS, TRRUST; PMID 11036073, 12746898, 18475289]
REL+RELA complex induces transcription of [this gene product] [ExTRI, TFactS, TRRUST; PMID 11036073, 12746898, 18475289]
REL+RELB complex induces transcription of [this gene product] [ExTRI, TFactS, TRRUST; PMID 11036073, 12746898, 18475289]
AR (Androgen receptor) regulates transcription of [this gene product] [DoRothEA-reviews, DoRothEA confidence A; PMID 17721441]
FOXA1 (Hepatocyte nuclear factor 3-alpha) represses transcription of [this gene product] [ARACNe-GTEx, ENCODE-proximal, NTNU.Curated, PAZAR, DoRothEA confidence D; PMID 23266329]
NFKB1 (Nuclear factor NF-kappa-B p105 subunit) induces transcription of [this gene product] [ExTRI, RegNetwork, TFactS, TRED, TRRUST, DoRothEA confidence A; PMID 12746898]
RELA (Transcription factor p65) induces transcription of [this gene product] [ExTRI, HOCOMOCO, JASPAR, RegNetwork, TFactS, TRED, TRRUST, DoRothEA confidence A; PMID 12746898]
Phosphorylation at Ser68 by PRKCI [PhosphoSite]
Phosphorylation at Ser207 by PAK1 [PhosphoSite, REACH, RLIMS-P, SIGNOR, Sparser; PMID 17491012, 24066765]
Binding partners, no direction known: MED23 [BioGRID, HINT, HPRD; PMID 12708845, 15025473, 23464919, 12242338]; MYC [CancerCellMap, HPRD; PMID 1651323]; NFKB1 [BioGRID, HPRD; PMID 11036073]

Intercellular roles and location: intracellular
NetPath pathways: Epidermal growth factor receptor (EGFR)

Target: ELF3
Identifier: P78545
Protein name: ETS-related transcription factor Elf-3